PTGER1, prostaglandin E2 receptor. (Human)
Organism: Homo sapiens
Type: Gene Ontology causal activity model

Steps, upstream to downstream:
1. prostaglandin E receptor activity, enabled by PTGER1 [PMID 8253813]
   input: GNAQ [PMID 8253813]
   occurs in: plasma membrane [PMID 8253813]
   part of: phospholipase C-activating G protein-coupled receptor signaling pathway (part of response to prostaglandin E) [PMID 8253813]
   small-molecule activator (+): prostaglandin E2(1-)
   directly positively regulates (+) step 2 (GNAQ G protein activity) [PMID 8253813]

2. G protein activity, enabled by GNAQ [PMID 11024015]
   occurs in: cytoplasm [GO_REF:0000033]
   part of: phospholipase C-activating G protein-coupled receptor signaling pathway (part of response to prostaglandin E) [PMID 8253813]

Gene products: GNAQ, PTGER1